CCDC106: innate immunity interactions
Curated in InnateDB. Organism: Homo sapiens.

APP interacts with CCDC106 (physical association). protein array, PMID 21832049
ATF4 interacts with CCDC106 (physical association). two hybrid, PMID 25416956